Relations of Homo sapiens CA6 in HumanCyc, through Pathway Commons
These relations were computed from reaction records, so a cited paper may support only one of the underlying steps.

CA6 catalyses a step that follows the step catalysed by ALDH6A1 [PMID 10947204]; SLC4A10; SLC4A5 [PMID 1311094, 2111324, 7625839, 9054574, 9235899, 9336012 and 19 more]; SLC4A8 [PMID 11133997].
CA6 catalyses a step that precedes the step catalysed by BST1 [PMID 1311094, 2111324, 7625839, 8527488, 9054574, 9336012 and 15 more]; CD38 [PMID 1311094, 2111324, 7625839, 8253715, 8527488, 9054574 and 16 more]; DNM1; DNM1L; DNM2; DNM3; ENPP1; ENPP3; ENTPD1 [PMID 8529670, 8955160]; ENTPD3; ENTPD8; GAPDH; GCH1 [PMID 2500984, 8068008]; GGCX [PMID 9845520, 12475254]; LCMT2; LSG1; MTG1; NOCT [PMID 31147539]; NTPCR [PMID 17291528]; PAICS [PMID 2253271].
CA6 controls consumption of hydrogencarbonate [PMID 1311094, 2111324, 7625839, 9054574, 9336012, 9784398 and 10 more].
CA6 controls production of carbon dioxide [PMID 1311094, 2111324, 7625839, 9054574, 9336012, 9784398 and 10 more]; water [PMID 1311094, 2111324, 7625839, 9054574, 9336012, 9784398 and 10 more].